Organism: Saccharomyces cerevisiae S288C
EC: 1.1.1.41
Location: Mitochondrion matrix
General function: Involved in magnesium ion binding
Specific function: Performs an essential role in the oxidative function of the citric acid cycle. Also binds RNA; specifically to the 5'- untranslated leaders of mitochondrial mRNAs

## Pathways
Citrate cycle (TCA cycle) (ec00020)

## Metabolites
Isocitric acid; NAD; NADH; Oxoglutaric acid; NAD(+); Carbon dioxide

## Gene Ontology
Component: intracellular membrane-bounded organelle; mitochondrion; organelle; membrane-bounded organelle
Function: metal ion binding; oxidoreductase activity; magnesium ion binding; oxidoreductase activity, acting on CH-OH group of donors; oxidoreductase activity, acting on the CH-OH group of donors, NAD or NADP as acceptor; catalytic activity; isocitrate dehydrogenase activity; isocitrate dehydrogenase (NAD+) activity; binding; NAD or NADH binding; nucleotide binding; ion binding; cation binding
Process: oxidation reduction; cofactor metabolic process; coenzyme metabolic process; acetyl-CoA metabolic process; acetyl-CoA catabolic process; tricarboxylic acid cycle; metabolic process; cellular metabolic process

## References
PMID 1939242, PMID 8904341, PMID 9200815, PMID 9169874, PMID 2198251, PMID 7505425, PMID 11502169, PMID 14562106, PMID 17761666, PMID 18407956

Protein: Isocitrate dehydrogenase [NAD] subunit 2, mitochondrial (IDH2, YOR136W, UniProt P28241); also called Isocitric dehydrogenase, NAD(+)-specific ICDH